Agtr1a (MGI:MGI:87964)
Organism: Mus musculus
Type: Gene Ontology causal activity model

Annotated activities:
- Agtr1a has angiotensin type I receptor activity [direct assay: PMID 12657564]
- Agtr1a acts causally upstream of or within heart development [mutant phenotype: PMID 16585392]
- Agtr1a acts causally upstream of or within negative regulation of smooth muscle cell apoptotic process [mutant phenotype: PMID 19508861]
- Agtr1a acts causally upstream of or within inflammatory response [genetic interaction: PMID 19404405]
- Agtr1a acts causally upstream of or within drinking behavior [mutant phenotype: PMID 12167595]
- Agtr1a acts causally upstream of or within regulation of smooth muscle cell apoptotic process [genetic interaction: PMID 19508861]
- Agtr1a acts causally upstream of or within G protein-coupled receptor signaling pathway [curator inference: PMID 12657564]
- Agtr1a acts causally upstream of or within regulation of systemic arterial blood pressure by circulatory renin-angiotensin [genetic interaction: PMID 9466969]
- Agtr1a acts causally upstream of or within renin secretion into blood stream [mutant phenotype: PMID 12167595]
- Agtr1a acts causally upstream of or within positive regulation of cell population proliferation [mutant phenotype: PMID 19508861]
- Agtr1a acts causally upstream of or within renin-angiotensin regulation of aldosterone production [mutant phenotype: PMID 12167595]
- Agtr1a acts causally upstream of or within positive regulation of blood pressure [mutant phenotype: PMID 12486173]
- Agtr1a acts causally upstream of or within regulation of renal output by angiotensin [mutant phenotype: PMID 12167595]
- Agtr1a acts causally upstream of or within kidney development (results in development of glomerular tuft) [genetic interaction, mutant phenotype: PMID 12167595, PMID 9466969]
- Agtr1a acts causally upstream of or within kidney development (results in development of glomerular basement membrane of mature renal corpuscle) [mutant phenotype: PMID 12167595]
- Agtr1a acts causally upstream of or within not negative regulation of neuron apoptotic process (occurs in hippocampus) [mutant phenotype: PMID 9310306]
- Agtr1a acts causally upstream of or within blood vessel development (occurs in renal artery) [genetic interaction: PMID 9466969]
- Agtr1a acts causally upstream of or within kidney development (results in development of renal tubule) [mutant phenotype: PMID 12167595]
- Agtr1a acts causally upstream of or within kidney development (results in development of papillary duct) [genetic interaction: PMID 9466969]
- Agtr1a acts causally upstream of or within kidney development (results in development of renal calyx) [genetic interaction: PMID 9466969]
- Agtr1a acts causally upstream of or within brain renin-angiotensin system [mutant phenotype: PMID 10880053]
Other statements:
- Agtr1a (located in cytoplasm (part of blood vessel endothelial cell; part of arteriole endothelium)) [direct assay: PMID 15499027]
- Agtr1a (located in cytoplasm (part of cerebral cortex; part of blood vessel endothelial cell)) [direct assay: PMID 15499027]
- Agtr1a (located in endosome) [direct assay: PMID 14718562]
- Agtr1a (located in plasma membrane (part of blood vessel endothelial cell; part of arteriole endothelium)) [direct assay: PMID 15499027]
- Agtr1a (located in plasma membrane (part of blood vessel endothelial cell; part of cerebral cortex)) [direct assay: PMID 15499027]
- Agtr1a (located in plasma membrane) [direct assay: PMID 14718562]